Pathway: thiamine diphosphate biosynthesis
Organism: Cellvibrio japonicus (strain Ueda107) (Pseudomonas fluorescens subsp. cellulosa)

Class: Cofactor biosynthesis

Member: Phosphomethylpyrimidine synthase, gene thiC (CJA_2909), UniProt B3PCK0, EC 4.1.99.17
  5-amino-1-(5-phospho-beta-D-ribosyl)imidazole + S-adenosyl-L-methionine = 4-amino-2-methyl-5-(phosphooxymethyl)pyrimidine + CO + 5'-deoxyadenosine + formate + L-methionine + 3 H(+) [RHEA:24840]
  Cofactors: [4Fe-4S] cluster
  Evidence for the pathway: by sequence model
Member: Thiazole synthase, gene thiG (CJA_2108), UniProt B3PIG8, EC 2.8.1.10
  [ThiS sulfur-carrier protein]-C-terminal-Gly-aminoethanethioate + 2-iminoacetate + 1-deoxy-D-xylulose 5-phosphate = [ThiS sulfur-carrier protein]-C-terminal Gly-Gly + 2-[(2R,5Z)-2-carboxy-4-methylthiazol-5(2H)-ylidene]ethyl phosphate + 2 H2O + H(+) [RHEA:26297]
  Location: Cytoplasm
  Evidence for the pathway: by sequence model
